Events in order:
1. Molecular initiating event: Mu Opioid Receptor Agonism [molecular level]
2. Key event: Release of G Proteins [cellular level]
3. Key event: Inhibition of N-type Ca ion channels [cellular level]
4. Key event: Inhibition of neurotransmitter vesicle release [cellular level]
5. Adverse outcome: Analgesia [individual level]

Causal links:
- Mu Opioid Receptor Agonism -> Release of G Proteins (adjacent, evidence high)
- Release of G Proteins -> Inhibition of N-type Ca ion channels (adjacent, evidence high)
- Inhibition of N-type Ca ion channels -> Inhibition of neurotransmitter vesicle release (adjacent, evidence high)
- Inhibition of neurotransmitter vesicle release -> Analgesia (non-adjacent, evidence high)

Name: Mu Opioid Receptor Agonism leading to Analgesia via Ca Channel Inhibition
Adverse outcome pathway 234, AOP-Wiki. Short name: Mu Opioid Receptor Agonism to Analgesia via Ca Channel

Abstract:
Agonism of the opioid receptors leads to the release of G proteins mimicking the body’s natural analgesic pathways (which are activated by endorphins). The released G Proteins move to effectors in the cell to initiate their function. For the Gβγ, one of these is the Ca2+ ion channel. The inhibition of Ca ion channels prevents the flow of Ca2+ ions into neurons, a key step in the release of neurotransmitters which carry the signal across the synapse to another neuron. A reduction in the ability of neurons to transmit signals between one another causes an analgesic effect in the individual. Mu opioid receptors are found in peripheral sensory nerves explaining their analgesic activity.
This putative AOP has been constructed using literature knowledge to provide qualitative information to link in silico predictions to adverse outcomes.

Overall assessment:
Below direct quotes from literature sources provide evidence for each KE and KER.
Mu opioid receptor agonism leading to release of G proteins
“When the [G protein coupled] receptor is occupied, the a subunit is uncoupled and forms a complex which interacts with cellular systems to produce and effect” LA Chahl 1996
“Once the [opioid] receptor is activated, it releases a portion of the G protein, which diffuses within the membrane until it reaches its target” AM Trescot 2008
“Following activation by an agonist…the Gα and Gβγ subunits dissociate from one another and subsequently act on various intracellular effector pathways” R Al-Hasani 2011
“The activation of the three (μ, δ, κ) opioid receptors leads to Gi/o protein activation” K Ikeda 2002
Release of G proteins leading to inhibition of N-type Ca ion channel
“Opioids inhibit N-type Ca2+ channels and thus inhibit neurotransmitter release” LA Chahl 1996
“transient overexpression of Gβγ in sympathetic neurons mimics and occludes the voltage-dependent Ca2+ channel modulation produced by noradrenaline” SR Ikeda 1996
“Opioid receptors located on the presynaptic terminals of the nociceptive C-fibers and A delta fibers, when activated by an opioid agonist, will indirectly inhibit…voltage-dependent calcium channels…blocking the release of pain neurotransmitters…resulting in analgesia” AM Trescot 2008
Inhibition of N-type Ca ion channel leading to inhibition of neurotransmitter release
“The Ca2+ dependence of neurotransmitter release is a fundamental property of chemical synapses” DA Rusakov 2006
“Recent work has established that different geometric arrangements of calcium channels are found at different presynaptic terminals, leading to a wide spread of calcium signals for triggering neurotransmitter release” GJ Augustine 2001
“The intracellular calcium concentration has important roles in the triggering of neurotransmitter release” E Neher 2008
“In the nerve terminal, it is well established that the most prominent [action of Ca2+] triggering of neurotransmitter release achieves its unique properties by activating a relatively low-affinity Ca2+ sensor” E Neher 2008
Inhibition of neurotransmitter release leading to analgesia
“There appears to be two mechanisms by which the transmission of pain sensations are depressed; hyperpolarization of interneurons within the dorsal cord and depressing the release of the neurotransmitters associated with pain transmission” J Lipp 1991
“The opioid drugs produce analgesia by actions at several levels of the nervous system, in particular, inhibition of neurotransmitter release from the primary afferent terminals in the spinal cord” LA Chahl 1996
Neuronal Location
“the functionally exclusive localization of opioid receptors to primary afferent (but not sympathetic) neurons” C Stein 2013
“Opiate receptors are manufactured by primary sensory neurons (dorsal root ganglion or DRG cells) and transported centrally” RE Coggeshall 1997
“Opiate receptors have also been demonstrated peripherally in fine cutaneous nerves by light microscopic techniques” RE Coggeshall 1997

References:
Al-Hasani R., Bruchas M.R. (2011) Anesthesiology. 115, 1363.
Augustine G.J. (2001) Curr. Opin. Neurobiol. 11, 320.
Chahl L.A. (1996) Aust. Prescr. 19, 63.
Coggeshall R.E. (1997) Brain Res. 764, 126.
Ikeda S. R. (1996) Nature 380, 255.
Ikeda K. (2002) Neurosci. Res. 44, 121.
Lipp J. (1991) Clin Neuropharmacol. 14, 131.
Neher E., Sakaba T. (2008) Neuron 59, 453.​
Rusakov D. A. (2006) Neurosci. 12, 317.
Stein C. (2012) Madame Curie Bioscience Database (online)
Trescot A.M., Datta S., Lee M., Hansen H. (2008) Pain Phys. 11, S133.